Possible Homo sapiens genes, matched automatically to the figure's text: BAS, GPR35, AHR, S1PR3, S1PR5, S1PR4, S1PR2, S1PR1, TLR5

Caption: Host-microbiota interactome in IBD. (a) Compositional and functional characteristics of the gut microbiota are both altered in IBD. Changes in the composition are reflected in a significant decrease in microbial abundance and diversity of certain commensal bacteria (e.g., Firmicutes and Bacteroides), with an enrichment in potentially pathogenic bacteria such as Proteobacteria. Functional changes, on the other hand, are reflected in alterations at different omics levels. The bacterial genome can significantly affect the host through variations in SNV, CNV, and SV. At the transcriptomic level, RNA can influence host’s nutrient metabolism, oxidative stress responses, and antimicrobial peptide production. (b) Proteins and metabolites can directly interact with intestinal epithelial cells. For example, membrane proteins can directly bind to the DC cell receptor DS-SIGN, leading to an increase in IL-10 secretion and a reduction in inflammation. Flagellar proteins can interact with the TLR5 receptor, activating the Nf-κB signaling pathway. Additionally, secreted proteins from B. vulgatus can damage intestinal epithelial cells. Small-molecule metabolites (e.g. SCFAs, SLs, BAs, TRPs) can act on receptors on epithelial cells, thereby influencing T cells (T regulatory cell, TH17 cell, TH1 cell) and macrophages to regulate the inflammatory state. Abbreviations: E. rectale: Eubacterium; F. prausnitzii, faecalibacterium prausnitzii; B. vulgatus, Bacteroides vulgatus; R. gnavus, ruminococcus gnavus; R. hominis, Roseburia hominis; B. brifidum, Bifidobacterium brifidum; AIEC, Adherent invasive E coli; SCFAs, short-chain fatty acids; SLs,Sphingolipids; BAs, bile acids; GPCR, G-protein coupled receptor; AhR, Aryl hydrocarbon receptor; S1PR, Sphingosine-1-phosphate receptor; TGR5, Transmembrane G protein-coupled receptor 5; TLR5, toll-like receptor 5; Nf-κB, nuclear factor-κB
Paper: Integrating multi-omics data to reveal the host-microbiota interactome in inflammatory bowel disease. Fengyuan Su, et al. Gut Microbes. 2025 Mar 10;17(1). PMC11901428, F1
Pathway figure: Host-microbiota interactome in IBD
